Organism: Mus musculus
Source: MouseCyc (gene list; steps from MetaCyc)

Steps:
1. D-glucopyranose + ATP => D-glucopyranose 6-phosphate + ADP + H+ (EC 2.7.1.1, 2.7.1.2)
2. D-glucopyranose 6-phosphate <=> α-D-glucopyranose 1-phosphate (EC 5.4.2.2)
3. H+ + α-D-glucopyranose 1-phosphate + GTP => GDP-α-D-glucose + diphosphate (EC 2.7.7.34)

Genes (6): Gck, Pgm1, Pgm2l1, Pgm2, Pgm3, Pgm5

The pathway described above is: GDP-glucose biosynthesis

Identifier: PWY-5661
Synonyms: GDP-α-D-glucose biosynthesis; GDP-glucose biosynthesis
Pathway class: GDP-sugar Biosynthesis
Expected taxonomic range: Eukaryota; Bacteria; Archaea
Key reactions: GDP-D-glucose pyrophosphorylase
References: PMID 13876631, 6034677, 4891956, 4880218, 11082198, 7688733

Summary (from the reference record of this pathway):
About 50 different nucleoside diphosphate sugars have been isolated, and many of these have been shown to be intermediates in the biosynthesis of various types of complex carbohydrates [PMID 11082198]. These substances and the enzymes involved in their synthesis, i.e., the nueleoside diphosphate sugar pyrophosphorylases, have been found in many organisms, including microorganisms, plants and animals [PMID 6034677, 4880218, 4891956].

The biological synthesis of GDP-α-D-glucose was first described in 1961 in bovine mammary gland [PMID 13876631]. The authors found that it was synthesized from GTP and α-D-glucopyranose 1-phosphate by the enzyme glucose-1-phosphate guanylyltransferase, which they partially purified. A similar enzyme was partially purified from human mast cell tumors [PMID 6034677]. That enzyme also had GDP-D-mannose pyrophosphorylase activity. Surprisingly, no further work has focused on this enzyme since the 1967 publication.

A dimeric GDP-D-mannose pyrophosphorylase (EC 2.7.7.13) has been purified from pig liver, and was shown to have higher activity with GDP-α-D-glucose (assayed in the reverse direction) than with GDP-α-D-mannose [PMID 7688733]. The purified small subunit from that enzyme was able to catalyze the GDP-D-mannose pyrophosphorylase activity on its own, but had no activity with α-D-glucopyranose 1-phosphate, prompting the authors to suggest that the (uncharacterized) large subunit may be responsible for the GDP-D-glucose pyrophosphorylase activity. This hypothesis has not been tested yet [PMID 11082198].
